Okadaic Acid
Rattus norvegicus, Comparative Toxicogenomics Database, MeSH D019319

Okadaic Acid results in increased expression of protein:
- Ero1a, Fis1, Hspa5, Mfn1, Mfn2, Opa1, Sigmar1, Xbp1 (PMID 26732598)
- Bax (PMID 10510466)

Okadaic Acid results in increased phosphorylation of protein:
- Dnm1l, Eif2s1, Mapt (PMID 26732598)
- Mapk1, Mapk3 (PMID 23335626)
- Akt1 (PMID 26437446)
- Ppara (PMID 18079279)
- Rps6kb1 (PMID 15342961)

Okadaic Acid results in decreased activity of protein:
- Aanat (PMID 11442772)
- Ppp1ca (PMID 15767308)
- Slc19a1 (PMID 17482559)

Okadaic Acid results in increased activity of protein:
- Casp3 (PMID 11099166)
- Casp9 (PMID 26732598)
- Mapk1 (PMID 7723735)

Okadaic Acid results in decreased expression of mRNA:
- Aanat (PMID 11442772)
- Eln (PMID 8997264)

Okadaic Acid results in increased expression of mRNA:
- Col1a1 (PMID 8997264)

Okadaic Acid results in decreased expression of protein modified form:
- Eln (PMID 8997264)

Okadaic Acid affects the localization of protein:
- Ncor2 (PMID 15773917)

Interactions in context:
- ABCB1B protein results in decreased susceptibility to Okadaic Acid (PMID 10494879)
- Okadaic Acid inhibits the reaction [EGF protein results in decreased activity of ACO1 protein] (PMID 10889193)
- Okadaic Acid inhibits the reaction [TRH protein results in decreased activity of ACO1 protein] (PMID 10889193)
- Okadaic Acid promotes the reaction [Tetradecanoylphorbol Acetate results in increased activity of ACO1 protein] (PMID 10889193)
- Ursodeoxycholic Acid inhibits the reaction [Okadaic Acid results in increased expression of BAX protein] (PMID 10510466)
- Norepinephrine inhibits the reaction [Okadaic Acid results in increased activity of CASP3 protein] (PMID 11099166)
- Okadaic Acid inhibits the reaction [Resveratrol inhibits the reaction [Colforsin results in increased phosphorylation of CREB1 protein]] (PMID 23292070)
- CYP1A2 protein results in increased metabolism of and results in increased susceptibility to Okadaic Acid (PMID 26374342)
- Okadaic Acid inhibits the reaction [2,2',3',4,4',5-hexachlorobiphenyl results in increased expression of CYP2B1 mRNA] (PMID 23770461)
- Okadaic Acid inhibits the reaction [2,2',3',4,4',5-hexachlorobiphenyl results in increased expression of CYP2B1 protein] (PMID 23770461)
- Okadaic Acid inhibits the reaction [2,4,4'-trichlorobiphenyl results in increased expression of CYP2B1 mRNA] (PMID 23770461)
- Okadaic Acid inhibits the reaction [2,4,4'-trichlorobiphenyl results in increased expression of CYP2B1 protein] (PMID 23770461)
- Okadaic Acid inhibits the reaction [2,4,5,2',4',5'-hexachlorobiphenyl results in increased expression of CYP2B1 mRNA] (PMID 23770461)
- Okadaic Acid inhibits the reaction [2,4,5,2',4',5'-hexachlorobiphenyl results in increased expression of CYP2B1 protein] (PMID 23770461)
- Okadaic Acid inhibits the reaction [2,4,5,2',5'-pentachlorobiphenyl results in increased expression of CYP2B1 mRNA] (PMID 23770461)
- Okadaic Acid inhibits the reaction [2,4,5,2',5'-pentachlorobiphenyl results in increased expression of CYP2B1 protein] (PMID 23770461)
- Okadaic Acid inhibits the reaction [2,5,2',5'-tetrachlorobiphenyl results in increased expression of CYP2B1 mRNA] (PMID 23770461)
- Okadaic Acid inhibits the reaction [2,5,2',5'-tetrachlorobiphenyl results in increased expression of CYP2B1 protein] (PMID 23770461)
- Okadaic Acid inhibits the reaction [PCB 180 results in increased expression of CYP2B1 mRNA] (PMID 23770461)
- Okadaic Acid inhibits the reaction [PCB 180 results in increased expression of CYP2B1 protein] (PMID 23770461)
- Okadaic Acid inhibits the reaction [Phenobarbital results in increased expression of CYP2B1 mRNA] (PMID 23770461)
- Okadaic Acid inhibits the reaction [Phenobarbital results in increased expression of CYP2B1 protein] (PMID 23770461)
- CYP3A2 protein results in increased metabolism of and results in increased hydroxylation of and results in increased susceptibility to Okadaic Acid (PMID 26374342)
- CYP3A23-3A1 protein results in increased metabolism of and results in increased hydroxylation of and results in decreased susceptibility to Okadaic Acid (PMID 26374342)
- Okadaic Acid inhibits the reaction [2,2',3',4,4',5-hexachlorobiphenyl results in increased expression of CYP3A23-3A1 mRNA] (PMID 23770461)
- Okadaic Acid inhibits the reaction [2,2',3',4,4',5-hexachlorobiphenyl results in increased expression of CYP3A23-3A1 protein] (PMID 23770461)
- Okadaic Acid inhibits the reaction [2,4,4'-trichlorobiphenyl results in increased expression of CYP3A23-3A1 mRNA] (PMID 23770461)
- Okadaic Acid inhibits the reaction [2,4,4'-trichlorobiphenyl results in increased expression of CYP3A23-3A1 protein] (PMID 23770461)
- Okadaic Acid inhibits the reaction [2,4,5,2',4',5'-hexachlorobiphenyl results in increased expression of CYP3A23-3A1 mRNA] (PMID 23770461)
- Okadaic Acid inhibits the reaction [2,4,5,2',4',5'-hexachlorobiphenyl results in increased expression of CYP3A23-3A1 protein] (PMID 23770461)
- Okadaic Acid inhibits the reaction [2,4,5,2',5'-pentachlorobiphenyl results in increased expression of CYP3A23-3A1 mRNA] (PMID 23770461)
- Okadaic Acid inhibits the reaction [2,4,5,2',5'-pentachlorobiphenyl results in increased expression of CYP3A23-3A1 protein] (PMID 23770461)
- Okadaic Acid inhibits the reaction [2,5,2',5'-tetrachlorobiphenyl results in increased expression of CYP3A23-3A1 mRNA] (PMID 23770461)
- Okadaic Acid inhibits the reaction [2,5,2',5'-tetrachlorobiphenyl results in increased expression of CYP3A23-3A1 protein] (PMID 23770461)
- Okadaic Acid inhibits the reaction [PCB 180 results in increased expression of CYP3A23-3A1 mRNA] (PMID 23770461)
- Okadaic Acid inhibits the reaction [PCB 180 results in increased expression of CYP3A23-3A1 protein] (PMID 23770461)
- Okadaic Acid inhibits the reaction [Phenobarbital results in increased expression of CYP3A23-3A1 mRNA] (PMID 23770461)
- Okadaic Acid inhibits the reaction [Phenobarbital results in increased expression of CYP3A23-3A1 protein] (PMID 23770461)
- Okadaic Acid inhibits the reaction [Dehydroepiandrosterone results in increased expression of CYP4A1 mRNA] (PMID 18079279)
- Okadaic Acid inhibits the reaction [Nafenopin results in increased expression of CYP4A1 mRNA] (PMID 18079279)
- Okadaic Acid inhibits the reaction [EGF protein results in decreased activity of IREB2 protein] (PMID 10889193)
- Cycloheximide inhibits the reaction [Okadaic Acid results in decreased expression of ELN mRNA] (PMID 8997264)
- [IL1B protein co-treated with Okadaic Acid] results in decreased expression of ELN mRNA (PMID 8997264)
- [Okadaic Acid co-treated with Tetradecanoylphorbol Acetate] results in decreased expression of ELN mRNA (PMID 8997264)
- Okadaic Acid promotes the reaction [Hydrogen Peroxide results in increased expression of FOS protein] (PMID 15136564)
- Okadaic Acid inhibits the reaction [TRH protein results in decreased activity of IREB2 protein] (PMID 10889193)
- Okadaic Acid promotes the reaction [Tetradecanoylphorbol Acetate results in increased activity of IREB2 protein] (PMID 10889193)
- [Okadaic Acid co-treated with immunomycin] results in increased phosphorylation of MAPT protein (PMID 7723735)
- Okadaic Acid inhibits the reaction [Ionomycin results in decreased phosphorylation of MAPT protein] (PMID 9200503)
- Okadaic Acid inhibits the reaction [Potassium Chloride results in decreased phosphorylation of MAPT protein] (PMID 9200503)
- Okadaic Acid promotes the reaction [NGF protein results in increased uptake of Calcium] (PMID 1374475)
- Okadaic Acid inhibits the reaction [Dehydroepiandrosterone results in decreased phosphorylation of PPARA protein] (PMID 18079279)
- Okadaic Acid inhibits the reaction [Dehydroepiandrosterone results in increased activity of PPARA protein] (PMID 18079279)
- Okadaic Acid inhibits the reaction [Nafenopin results in decreased phosphorylation of PPARA protein] (PMID 18079279)
- Okadaic Acid inhibits the reaction [Nafenopin results in increased activity of PPARA protein] (PMID 18079279)
- Okadaic Acid inhibits the reaction [Nafenopin results in increased activity of PPARA protein mutant form] (PMID 18079279)
- Okadaic Acid inhibits the reaction [pirinixic acid results in decreased phosphorylation of PPARA protein] (PMID 18079279)
- PPP2CA protein mutant form results in decreased susceptibility to Okadaic Acid (PMID 29241734)
- Okadaic Acid promotes the reaction [Alitretinoin results in increased activity of RARA protein] (PMID 15773917)
- naringin inhibits the reaction [Okadaic Acid results in increased phosphorylation of RPS6KB1 protein] (PMID 15342961)
- Okadaic Acid inhibits the reaction [SLC19A1 protein results in increased uptake of Methotrexate] (PMID 17482559)

Effects on cell and tissue processes:
- Okadaic Acid results in decreased alpha-tubulin acetylation, in Brain, Endothelial Cells, Cell Line (PMID 26732598)
- Okadaic Acid results in increased apoptotic DNA fragmentation, in Myocytes, Cardiac, Cells, Cultured (PMID 11099166)
- Okadaic Acid results in increased apoptotic DNA fragmentation, in Hepatocytes, Cells, Cultured (PMID 10510466)
- Ursodeoxycholic Acid inhibits the reaction [Okadaic Acid results in increased apoptotic DNA fragmentation], in Hepatocytes, Cells, Cultured (PMID 10510466)
- chelerythrine promotes the reaction [Okadaic Acid results in increased apoptotic process], in Myocytes, Cardiac, Cells, Cultured (PMID 11099166)
- Colforsin inhibits the reaction [Okadaic Acid results in increased apoptotic process], in Myocytes, Cardiac, Cells, Cultured (PMID 11099166)
- N-(2-(4-bromocinnamylamino)ethyl)-5-isoquinolinesulfonamide promotes the reaction [Okadaic Acid results in increased apoptotic process], in Myocytes, Cardiac, Cells, Cultured (PMID 11099166)
- Okadaic Acid results in increased apoptotic process, in Myocytes, Cardiac, Cells, Cultured (PMID 11099166)
- Okadaic Acid results in increased apoptotic process, in Hepatocytes, Cells, Cultured (PMID 10510466)
- [Prazosin co-treated with Norepinephrine] inhibits the reaction [Okadaic Acid results in increased apoptotic process], in Myocytes, Cardiac, Cells, Cultured (PMID 11099166)
- [Propranolol co-treated with Norepinephrine] inhibits the reaction [Okadaic Acid results in increased apoptotic process], in Myocytes, Cardiac, Cells, Cultured (PMID 11099166)
- Ursodeoxycholic Acid inhibits the reaction [Okadaic Acid results in increased apoptotic process], in Hepatocytes, Cells, Cultured (PMID 10510466)
- Okadaic Acid affects calcium import into the mitochondrion, in Brain, Endothelial Cells, Cell Line (PMID 26732598)
- Okadaic Acid inhibits the reaction [Ouabain results in increased calcium-mediated signaling], in Mast Cells, Cells, Cultured (PMID 11516627)
- Okadaic Acid results in increased cell death, in Brain, Endothelial Cells, Cell Line (PMID 26732598)
- Okadaic Acid inhibits the reaction [Clofibrate results in decreased cell population proliferation], in Hepatocytes, Cell Line, Tumor (PMID 12699904)
- Okadaic Acid affects endoplasmic reticulum calcium ion homeostasis, in Brain, Endothelial Cells, Cell Line (PMID 26732598)
- Okadaic Acid inhibits the reaction [PPP1R9A protein modified form results in increased filopodium assembly], in HEK293 Cells (PMID 12052877)
- Okadaic Acid promotes the reaction [Ouabain results in increased histamine secretion mediated by immunoglobulin], in Mast Cells, Cells, Cultured (PMID 11516627)
- Okadaic Acid affects intracellular distribution of mitochondria, in Brain, Endothelial Cells, Cell Line (PMID 26732598)
- Okadaic Acid results in decreased mitochondrion organization, in Brain, Endothelial Cells, Cell Line (PMID 26732598)
- [Okadaic Acid results in increased negative regulation of protein serine/threonine phosphatase activity] inhibits the reaction [maduramicin results in increased negative regulation of cell population proliferation], in Myoblasts, Cardiac, Cell Line (PMID 29241734)
- Okadaic Acid results in increased negative regulation of protein serine/threonine phosphatase activity, in Myoblasts, Cardiac, Cell Line (PMID 29241734)
- [Okadaic Acid results in increased negative regulation of protein serine/threonine phosphatase activity] which results in decreased susceptibility to maduramicin, in Myoblasts, Cardiac, Cell Line (PMID 29241734)
- CYP1A2 protein promotes the reaction [Okadaic Acid results in increased positive regulation of cell death], in Hep G2 Cells (PMID 26374342)
- CYP3A23-3A1 protein inhibits the reaction [Okadaic Acid results in increased positive regulation of cell death], in Hep G2 Cells (PMID 26374342)
- CYP3A2 protein promotes the reaction [Okadaic Acid results in increased positive regulation of cell death], in Hep G2 Cells (PMID 26374342)
- Okadaic Acid results in decreased regulation of mitochondrial membrane potential, in Hepatocytes, Cells, Cultured (PMID 10510466)
- Ursodeoxycholic Acid inhibits the reaction [Okadaic Acid results in decreased regulation of mitochondrial membrane potential], in Hepatocytes, Cells, Cultured (PMID 10510466)
- Okadaic Acid results in increased release of cytochrome c from mitochondria, in Brain, Endothelial Cells, Cell Line (PMID 26732598)
- Okadaic Acid results in increased response to xenobiotic stimulus, in Feces (PMID 35037095)
- [Okadaic Acid results in increased response to xenobiotic stimulus] which results in increased abundance of coproporphyrin I, in Feces (PMID 35037095)
- [Okadaic Acid results in increased response to xenobiotic stimulus] which results in increased abundance of coproporphyrin III, in Feces (PMID 35037095)
- [Okadaic Acid results in increased response to xenobiotic stimulus] which results in increased abundance of dinophysistoxin 2, in Feces (PMID 35037095)
- [Okadaic Acid results in increased response to xenobiotic stimulus] which results in increased abundance of N-Acetylneuraminic Acid, in Feces (PMID 35037095)
- [Okadaic Acid results in increased response to xenobiotic stimulus] which results in increased abundance of Nalbuphine, in Feces (PMID 35037095)
- [Okadaic Acid results in increased response to xenobiotic stimulus] which results in increased abundance of Okadaic Acid metabolite, in Feces (PMID 35037095)
- [[Okadaic Acid results in increased response to xenobiotic stimulus] which results in increased abundance of Okadaic Acid metabolite] which results in increased abundance of dinophysistoxin 2, in Feces (PMID 35037095)
- [[Okadaic Acid results in increased response to xenobiotic stimulus] which results in increased abundance of Okadaic Acid metabolite] which results in increased abundance of tolytoxin, in Feces (PMID 35037095)
- [Okadaic Acid results in increased response to xenobiotic stimulus] which results in increased abundance of tolytoxin, in Feces (PMID 35037095)
- Okadaic Acid results in increased superoxide anion generation, in Brain, Endothelial Cells, Cell Line (PMID 26732598)
- [NADP results in increased toxin catabolic process] which results in increased metabolism of Okadaic Acid, in Liver, Subcellular Fractions (PMID 28414161)
- Okadaic Acid results in increased tubulin deacetylation, in Brain, Endothelial Cells, Cell Line (PMID 26732598)
